Organism: Streptococcus pyogenes serotype M2 (strain MGAS10270)

Sub-pathway: D-glyceraldehyde 3-phosphate and glycerone phosphate from D-glucose
Step 2 of 4: Glucose-6-phosphate isomerase, gene pgi (MGAS10270_Spy0187), UniProt Q1JIS1, EC 5.3.1.9
  alpha-D-glucose 6-phosphate = beta-D-fructose 6-phosphate [RHEA:11816]
  Location: Cytoplasm
  Evidence for the pathway: by sequence model
Step 3 of 4: ATP-dependent 6-phosphofructokinase, gene pfkA (MGAS10270_Spy1103), UniProt Q1JGH6, EC 2.7.1.11
  beta-D-fructose 6-phosphate + ATP = beta-D-fructose 1,6-bisphosphate + ADP + H(+) [RHEA:16109]
  Cofactors: Mg(2+)
  Regulation: Allosterically activated by ADP and other diphosphonucleosides, and allosterically inhibited by phosphoenolpyruvate.
  Location: Cytoplasm
  Evidence for the pathway: by sequence model

Sub-pathway: D-glyceraldehyde 3-phosphate from glycerone phosphate
Step 1 of 1: Triosephosphate isomerase, gene tpiA (MGAS10270_Spy0503), UniProt Q1JHV5, EC 5.3.1.1
  D-glyceraldehyde 3-phosphate = dihydroxyacetone phosphate [RHEA:18585]
  Location: Cytoplasm
  Function: Involved in the gluconeogenesis. Catalyzes stereospecifically the conversion of dihydroxyacetone phosphate (DHAP) to D-glyceraldehyde-3-phosphate (G3P).
  Evidence for the pathway: by sequence model

Sub-pathway: pyruvate from D-glyceraldehyde 3-phosphate
Step 3 of 5: 2,3-bisphosphoglycerate-dependent phosphoglycerate mutase, gene gpmA (MGAS10270_Spy1235), UniProt Q1JG44, EC 5.4.2.11
  (2R)-2-phosphoglycerate = (2R)-3-phosphoglycerate [RHEA:15901]
  Function: Catalyzes the interconversion of 2-phosphoglycerate and 3-phosphoglycerate.
  Evidence for the pathway: by sequence model
Step 4 of 5: Enolase, gene eno (MGAS10270_Spy0615), UniProt Q1JHQ6, EC 4.2.1.11
  (2R)-2-phosphoglycerate = phosphoenolpyruvate + H2O [RHEA:10164]
  Cofactors: Mg(2+)
  Location: Cytoplasm. Secreted. Cell surface
  Evidence for the pathway: by sequence model

Pathway: glycolysis (carbohydrate degradation) in Streptococcus pyogenes serotype M2 (strain MGAS10270).
